Prolactin Family of Hormones as Regulators of Maternal Mood and Behavior
The Prolactin Family of Hormones as Regulators of Maternal Mood and Behavior. Teodora Georgescu, et al. Front Glob Womens Health. 2021;2:767467. PMC8673487, F1

Prolactin-induced signaling pathways in neurons. Transcriptional pathway: binding of prolactin to the prolactin receptor (Prlr) results in activation of JAK2 which in turn phosphorylates several tyroside residues on the Prlr. This causes binding and phosphorylation of STAT5 which then dissociates from the receptor. Two pSTAT5 molecules dimerise and translocate to the nucleus where they lead to changes in gene expression by binging to the promoters of target genes. To induce changes in electrical activity, prolactin activates a low voltage and a high voltage current. The low voltage component is dependent on TRP channels. The high voltage component requires BK-type K+ and L-type Ca2+ channels and is dependent on activation of PI3K, however the precise mechanism is unknown. It should be noted that although possible pathways of prolactin-induced signaling are illustrated here, prolactin preferentially acts through the different pathways in a cell-specific and reproductive-state specific manner.

Automatic matches of the figure's words to Homo sapiens gene names (unchecked): JAK2, STAT5A, STAT5B, PIK3CA, PIK3CB, PIK3CD, PIK3CG, PIK3R3, PIK3R4, PIK3R5, PIK3R6, PIK3R1, PIK3R2, SRC, FGR, FYN, YES1
